CPD-17280 (cpd36853) in ModelSEED biochemistry

formula C18H27OR, charge 0; SMILES *C(=O)CCCCC#CC/C=C\C/C=C\CCCCC

Synonyms: a (9Z,12Z)-octadeca-9,12-dien-6-ynoyl-containing glycerolipid; a [glycerolipid]-((9Z,12Z)-octadecadien-6-ynoate

MetaCyc CPD-17280; ChEBI 88242

Formed in:
- O2 + 2 H+ + 2 FERROCYTOCHROME-B5 + Gamma-linolenoyl-groups <=> 2 H2O + 2 FERRICYTOCHROME-B5 + CPD-17280 (rxn44284)
- O2 + 2 H+ + Gamma-linolenoyl-groups + 2 Fe(II)-[cytochrome b5] <=> 2 H2O + CPD-17280 + 2 Fe(III)-[cytochrome b5] (rxn52303)